glycine betaine biosynthesis I (Gram-negative bacteria)

Organism: Escherichia coli K-12 MG1655
Source: EcoCyc 27.1

Steps:
1. choline + an oxidized electron acceptor <=> betaine aldehyde + a reduced electron acceptor (EC 1.1.99.1; CHD-RXN)
   enzyme: choline dehydrogenase, encoded by betA (b0311); Km choline 1500 µM; evidence: experimental, PMID 3512525, 3512526
2. betaine aldehyde + NAD+ + H2O => 2 H+ + glycine betaine + NADH (EC 1.2.1.8; BADH-RXN)
   enzyme: betaine aldehyde dehydrogenase, encoded by betB (b0312); activated by K+; inhibited by N-dimethylethanolamine (competitive), Hg2+, trimethylacetaldehyde (competitive), 3-methylbutanal (competitive), benzaldehyde (competitive), acetaldehyde (competitive), choline (competitive), tetramethylammonium (competitive), butyrylcholine (competitive), p-chloromercuribenzoate, N-monomethylethanolamine (competitive), Zn2+, D-glyceraldehyde (competitive), phenylacetaldehyde (competitive); Km NADP+ 400 µM, A-aminopropionaldehyde 22 µM, 4-aminobutanal 37 µM, NAD+ 77 µM, betaine aldehyde 150 µM, betaine aldehyde 160 µM, betaine aldehyde 130 µM, NAD+ 60 µM, NAD+ 99 µM; evidence: experimental, PMID 3512525, 11106411, 2194570, 1879697, 12467448

Genes (2): betA, betB

Identifier: BETSYN-PWY
Pathway class: Betaine Biosynthesis
Linked pathways: choline -> choline:H+ symporter
Evidence: experimental
References: PMID 3512526

Summary:
Glycine betaine is an osmoprotectant under both aerobic and anaerobic growth conditions. E. coli can synthesize glycine betaine from externally supplied choline. The conversion takes place in two steps and requires a terminal electron acceptor [PMID 3512526].

Review: Altendorf, K. et al., Osmotic Stress, Module 5.4.5
